# The Gephyrin (GPHN) Family (TC 8.A.176)

Transporter Classification Database family. Class 8: Accessory Factors Involved in Transport; subclass 8.A: Auxiliary transport proteins. 4 transport systems.

8.A.176.1.1  Gephyrin isoform 2 of 736 aas
  Example: Gephyrin-2 of Homo sapiens
  Protein: NP_001019389.1 - gephyrin isoform 2 - Homo sapiens - 1 TMS

8.A.176.1.2  Molybdopterin molybdotransferase MoeA of 417 aa
  Example: MoeA of Synechococcus lacustris
  Protein: WP_106500450.1 - molybdopterin molybdotransferase MoeA - Synechococcus lacustris

8.A.176.1.3  Gephyrin isoform X3 of 636 aa
  Example: Gephyrin of Lipotes vexillifer (Yangtze River dolphin)
  Protein: XP_007449084.1 - PREDICTED: gephyrin isoform X3 - Lipotes vexillifer - 1 TMS

8.A.176.1.4  Bifunctional molybdopterin-guanine dinucleotide biosynthesis adaptor protein MobB/molybdopterin molybdotransferase MoeA of 592 aas.
  Example: MoeA/B of Vibrio alginolyticus
  Protein: WP_054576892.1 - bifunctional molybdopterin-guanine dinucleotide biosynthesis adaptor protein MobB/molybdopterin molybdotransferase MoeA - Vibrio alginolyticus